Thermodynamic cycle, illustrating the linkage of pKa and midpoint potential, for tyrosine oxidation
Proton Coupled Electron Transfer and Redox Active Tyrosines: Structure and Function of the Tyrosyl Radicals in Ribonucleotide Reductase and Photosystem II. Bridgette A. Barry, et al. J Phys Chem Lett. ;3(4):543-554. PMC3362996, F1

Thermodynamic cycle, illustrating the linkage of pKa and midpoint potential, for tyrosine oxidation. The concerted pathway for proton and electron transfer is labeled as CPET.

Automatic matches of the figure's words to Homo sapiens gene names (unchecked): PRKACB, PRKACG, PRKAR1B, PRKAR1A, PRKAR2A, PRKAR2B, PRKACA
